Relations of Homo sapiens STRA6 in Comparative Toxicogenomics Database, through Pathway Commons
Pathway Commons computed the links between genes from records about chemicals. Many just mean that two genes share a chemical or a treatment in the cited papers.

STRA6 catalyses a step that precedes the step catalysed by CYP1B1 [PMID 15258110, 18316031]; DHRS9 [PMID 11304534, 18316031]; RPE65 [PMID 16828753, 18316031]; SDR16C5 [PMID 18316031, 18926804, 27793605].
STRA6 changes the state of ALB [PMID 17184834, 18316031]; APOD [PMID 16461020, 18316031]; FN1 [PMID 17225872, 18316031]; PTGDS [PMID 16461020, 18316031]; PTK2 [PMID 16531423, 17618090, 17942326, 18316031]; RBP4 [PMID 16461020, 16762690, 18316031, 21591606]; TTR [PMID 18316031, 21591606].
STRA6 has its expression controlled by NOG [PMID 27188386].
STRA6 is affected by 17beta-estradiol [PMID 31614463]; 2,2',5,5'-tetrachlorobiphenyl [PMID 36804509]; 8-Br-cAMP [PMID 22079614]; Arsenic Trioxide [PMID 22521957]; CGP 52608 [PMID 28238834]; N(alpha)-methyl-L-tryptophan [PMID 31054353]; S-(1,2-dichlorovinyl)-L-cysteine [PMID 35811015]; acrylamide [PMID 30807115, 32763439]; aflatoxin B1 [PMID 27153756, 30157460]; all-trans-retinoic acid [PMID 16604517, 20488242, 21934132, 23830798]; arsenite(3-) [PMID 23974009]; benzo[a]pyrene [PMID 27901495]; cadmium atom [PMID 35301059]; cisplatin [PMID 27392435]; diallyl trisulfide [PMID 34995734]; dorsomorphin [PMID 27188386]; entinostat [PMID 26272509, 27188386]; ethyl methanesulfonate [PMID 23649840]; formaldehyde [PMID 23649840]; malathion [PMID 37047231]; methyl methanesulfonate [PMID 23649840, 26011545]; methylmercury chloride [PMID 28001369]; panobinostat [PMID 26272509, 27188386]; permethrin [PMID 37047231]; silicon dioxide [PMID 25351596].
STRA6 is affected by sodium arsenite [PMID 29301061, 29361514, 34032870]; temozolomide [PMID 31758290]; thapsigargin [PMID 22378314]; trichostatin A [PMID 24935251, 26272509, 27188386]; valproic acid [PMID 23179753, 24383497, 24896083, 26272509, 27188386]; vorinostat [PMID 26272509, 27188386].
STRA6 is in a complex with RORA.